EC 3.4.23.15: renin (BRENDA) (part 6 of 9)
Reaction: cleavage of Leu-/- bond in angiotensinogen to generate angiotensin I

IC50 (continued):
- 0.000011 mM for (2R,4S,5S,7S)-5-amino-N-butyl-4-hydroxy-7-[4-methoxy-3-(2-methoxyethoxy)benzyl]-2,8-dimethylnonanamide (pH 7.2, 37°C, purified enzyme); Homo sapiens [Goeschke 2007]
- 0.000011 mM for (3R)-N-[(2S)-1-cyclohexyl-3-(methylamino)propan-2-yl]-3-[(R)-(3-ethoxypropoxy)(3-fluorophenyl)methyl]piperidine-1-carboxamide (in 50 mM BES buffer, 150 mM NaCl, 0.25 mg/ml bovine serum albumin, pH 7.0, at 25°C); Homo sapiens [Tice 2009]
- 0.000012 mM for (2R,4S,5S,7S)-5-amino-4-hydroxy-7-[4-methoxy-3-(3-methoxypropoxy)benzyl]-2,8-dimethyl-N-(2-thiomorpholin-4-ylethyl)nonanamide (pH 7.2, 37°C, plasma enzyme assay); Callithrix sp. [Goeschke 2007]
- 0.000012 mM for N-[(2R,4S,5S,7S)-5-amino-4-hydroxy-7-[4-methoxy-3-(3-methoxypropoxy)benzyl]-2,8-dimethylnonanoyl]-beta-alanine (pH 7.2, 37°C, purified enzyme); Homo sapiens [Goeschke 2007]
- 0.000012 mM for N-[(2R,4S,5S,7S)-5-amino-4-hydroxy-7-[4-methoxy-3-(3-methoxypropoxy)benzyl]-2-methylnonanoyl]-beta-alanine (pH and temperature not specified in the publication); Homo sapiens [Politi 2009]
- 0.000013 mM for (2R,4S,5S)-5-amino-N-butyl-4-hydroxy-6-[[4-methoxy-3-(3-methoxypropoxy)benzyl](propan-2-yl)amino]-2-methylhexanamide (at pH 7.4, temperature not specified in the publication); Homo sapiens [Yamaguchi 2009]
- 0.000013 mM for (2R,4S,5S,7S)-5-amino-N-(3-amino-3-oxopropyl)-4-hydroxy-7-[4-methoxy-3-(3-methoxypropoxy)benzyl]-2,8-dimethylnonanamide (pH 7.2, 37°C, plasma enzyme assay); Callithrix sp. [Goeschke 2007]
- 0.000013 mM for (2S,4S,5S,7S)-5-amino-N-(1-amino-2-methyl-1-oxopropan-2-yl)-4-hydroxy-7-[4-methoxy-3-(3-methoxypropoxy)benzyl]-2-(propan-2-yl)nonanamide (pH and temperature not specified in the publication); Homo sapiens [Politi 2009]
- 0.000013 mM for (3R)-N-[(2S)-1-cyclohexyl-3-(methylamino)propan-2-yl]-3-[(1S)-1-hydroxy-5-methoxy-1-(3-methoxyphenyl)pentyl]piperidine-1-carboxamide (in 50 mM BES buffer, 150 mM NaCl, 0.25 mg/ml bovine serum albumin, pH 7.0, at 25°C); Homo sapiens [Tice 2009]
- 0.000013 mM for 4-([(2R,4S,5S,7S)-5-amino-4-hydroxy-7-[4-methoxy-3-(3-methoxypropoxy)benzyl]-2,8-dimethylnonanoyl]amino)butanoic acid (pH 7.2, 37°C, plasma enzyme assay); Callithrix sp. [Goeschke 2007]
- 0.000013 mM for ethyl N-[(2R,4S,5S,7S)-5-amino-4-hydroxy-7-[4-methoxy-3-(3-methoxypropoxy)benzyl]-2,8-dimethylnonanoyl]-beta-alaninate (pH 7.2, 37°C, plasma enzyme assay); Callithrix sp. [Goeschke 2007]
- 0.000013 mM for methyl [5-[(2S,4S,5S,7R)-4-amino-8-(butylamino)-2-ethyl-5-hydroxy-7-methyl-8-oxooctyl]-2-tert-butylphenoxy]methanesulfinate (pH and temperature not specified in the publication); Homo sapiens [Politi 2009]
- 0.000014 mM for enalkiren; Homo sapiens [Staessen 2006]
- 0.000015 mM for (2R,4S,5S,7S)-5-amino-4-hydroxy-7-[4-methoxy-3-(3-methoxypropoxy)benzyl]-2,8-dimethyl-N-[3-(3-methyl-1,2,4-oxadiazol-5-yl)propyl]nonanamide (pH 7.2, 37°C, plasma enzyme assay); Callithrix sp. [Goeschke 2007]
- 0.000015 mM for (2R,4S,5S,7S)-5-amino-7-[3-(benzyloxy)-4-methoxybenzyl]-N-butyl-4-hydroxy-2,8-dimethylnonanamide (pH 7.2, 37°C, plasma enzyme assay); Callithrix sp. [Goeschke 2007]
- 0.000016 mM for (2R,4S,5S,7S)-5-amino-4-hydroxy-7-[4-methoxy-3-(3-methoxypropoxy)benzyl]-2,8-dimethyl-N-(2-pyridin-2-ylethyl)nonanamide (pH 7.2, 37°C, plasma enzyme assay); Callithrix sp. [Goeschke 2007]
- 0.000016 mM for (2R,4S,5S,7S)-5-amino-N-(2-aminoethyl)-4-hydroxy-7-[4-methoxy-3-(3-methoxypropoxy)benzyl]-2-methylnonanamide (pH and temperature not specified in the publication); Homo sapiens [Politi 2009]
- 0.000016 mM for (2R,4S,5S,7S)-5-amino-N-(3-aminopropyl)-4-hydroxy-7-[4-methoxy-3-(3-methoxypropoxy)benzyl]-2,8-dimethylnonanamide (pH 7.2, 37°C, purified enzyme); Homo sapiens [Goeschke 2007]
- 0.000016 mM for (2S,4S,5S,7S)-5-amino-4-hydroxy-7-[4-methoxy-3-(3-methoxypropoxy)benzyl]-N-[2-methyl-1-(morpholin-4-yl)propan-2-yl]-2-(propan-2-yl)nonanamide (pH and temperature not specified in the publication); Homo sapiens [Politi 2009]
- 0.000016 mM for (3R)-N-[(2S)-1-cyclohexyl-3-(methylamino)propan-2-yl]-3-[(1S)-5-ethoxy-1-hydroxy-1-phenylpentyl]piperidine-1-carboxamide (in 50 mM BES buffer, 150 mM NaCl, 0.25 mg/ml bovine serum albumin, pH 7.0, at 25°C); Homo sapiens [Tice 2009]
- 0.000017 mM for (2R,4S,5S,7S)-5-amino-4-hydroxy-N-(4-hydroxybutyl)-7-[4-methoxy-3-(3-methoxypropoxy)benzyl]-2,8-dimethylnonanamide (pH 7.2, 37°C, plasma enzyme assay); Callithrix sp. [Goeschke 2007]
- 0.000018 mM for (2R,4S,5S,7S)-5-amino-N-[2-(dimethylamino)ethyl]-4-hydroxy-7-[4-methoxy-3-(3-methoxypropoxy)benzyl]-2,8-dimethylnonanamide (pH 7.2, 37°C, purified enzyme); Homo sapiens [Goeschke 2007]
- 0.000018 mM for (2R,4S,5S,7S)-5-amino-N-[2-(dimethylamino)ethyl]-4-hydroxy-7-[4-methoxy-3-(3-methoxypropoxy)benzyl]-2-methylnonanamide (pH and temperature not specified in the publication); Homo sapiens [Politi 2009]
- 0.000018 mM for (2R,4S,5S,7S)-5-amino-N-butyl-4-hydroxy-7-[3-(3-hydroxypropoxy)-4-methoxybenzyl]-2,8-dimethylnonanamide (pH 7.2, 37°C, plasma enzyme assay); Callithrix sp. [Goeschke 2007]
- 0.000018 mM for (2R,4S,5S,7S)-N-[2-(acetylamino)ethyl]-5-amino-4-hydroxy-7-[4-methoxy-3-(3-methoxypropoxy)benzyl]-2,8-dimethylnonanamide (pH 7.2, 37°C, plasma enzyme assay); Callithrix sp. [Goeschke 2007]
- 0.000019 mM for (2R,4S,5S,7S)-5-amino-N-butyl-4-hydroxy-7-[4-methoxy-3-[2-(2-methoxyethoxy)ethoxy]benzyl]-2,8-dimethylnonanamide (pH 7.2, 37°C, purified enzyme); Homo sapiens [Goeschke 2007]
- 0.000019 mM for (2R,4S,5S,7S)-5-amino-N-butyl-4-hydroxy-7-[4-methoxy-3-[2-(2-methoxyethoxy)ethoxy]benzyl]-2-methylnonanamide (pH and temperature not specified in the publication); Homo sapiens [Politi 2009]
- 0.00002 mM for (2R,4S,5S,7S)-5-amino-7-[3-(2-amino-2-oxoethoxy)-4-tert-butylbenzyl]-N-butyl-4-hydroxy-2-methylnonanamide (pH and temperature not specified in the publication); Homo sapiens [Politi 2009]
- 0.000021 mM for (2R,4S,5S,7S)-5-amino-N-butyl-4-hydroxy-7-[4-methoxy-3-[(methylsulfonyl)methoxy]benzyl]-2,8-dimethylnonanamide (pH 7.2, 37°C, plasma enzyme assay); Callithrix sp. [Goeschke 2007]
- 0.000021 mM for (3R)-3-[(1S)-1-(3-chlorophenyl)-1,5-dihydroxypentyl]-N-[(2S)-1-cyclohexyl-3-(methylamino)propan-2-yl]piperidine-1-carboxamide (in 50 mM BES buffer, 150 mM NaCl, 0.25 mg/ml bovine serum albumin, pH 7.0, at 25°C); Homo sapiens [Tice 2009]
- 0.000021 mM for (3R)-N-[(2S)-1-amino-3-cyclohexylpropan-2-yl]-3-[(1S)-1-hydroxy-5-methoxy-1-phenylpentyl]piperidine-1-carboxamide (in 50 mM BES buffer, 150 mM NaCl, 0.25 mg/ml bovine serum albumin, pH 7.0, at 25°C); Homo sapiens [Tice 2009]
- 0.000022 mM for (2R,4S,5S,7S)-5-amino-4-hydroxy-7-[4-methoxy-3-(3-methoxypropoxy)benzyl]-2,8-dimethyl-N-(2-piperidin-1-ylethyl)nonanamide (pH 7.2, 37°C, purified enzyme); Homo sapiens [Goeschke 2007]
- 0.000022 mM for (2R,4S,5S,7S)-5-amino-4-hydroxy-7-[4-methoxy-3-(3-methoxypropoxy)benzyl]-2-methyl-N-[2-(piperidin-1-yl)ethyl]nonanamide (pH and temperature not specified in the publication); Homo sapiens [Politi 2009]
- 0.000023 mM for N-[(2R,4S,5S,7S)-5-amino-4-hydroxy-7-[4-methoxy-3-(3-methoxypropoxy)benzyl]-2,8-dimethylnonanoyl]-beta-alanine (pH 7.2, 37°C, plasma enzyme assay); Callithrix sp. [Goeschke 2007]
- 0.000025 mM for (2R,4S,5S,7S)-5-amino-N-[2-(tert-butylsulfonyl)ethyl]-4-hydroxy-7-[4-methoxy-3-(3-methoxypropoxy)benzyl]-2,8-dimethylnonanamide (pH 7.2, 37°C, plasma enzyme assay); Callithrix sp. [Goeschke 2007]
- 0.000025 mM for (2R,4S,5S,7S)-5-amino-N-butyl-4-hydroxy-7-[4-methoxy-3-(3-methoxypropoxy)benzyl]-2,8-dimethylnonanamide (pH 7.2, 37°C, plasma enzyme assay); Callithrix sp. [Goeschke 2007]
- 0.000027 mM for N-[2-([2-amino-6-ethyl-5-[4-(3-methoxypropyl)-2,2-dimethyl-3-oxo-3,4-dihydro-2H-1,4-benzoxazin-6-yl]pyrimidin-4-yl]amino)ethyl]naphthalene-2-sulfonamide; Homo sapiens [Sarver 2007]
- 0.000029 mM for (2R,4S,5S,7S)-5-amino-N-[2-[(2R,6S)-2,6-dimethylmorpholin-4-yl]ethyl]-4-hydroxy-7-[4-methoxy-3-(3-methoxypropoxy)benzyl]-2,8-dimethylnonanamide (pH 7.2, 37°C, plasma enzyme assay); Callithrix sp. [Goeschke 2007]
- 0.000031 mM for (2R,4S,5S,7S)-5-amino-N-butyl-4-hydroxy-7-[4-methoxy-3-(2-methoxyethoxy)benzyl]-2,8-dimethylnonanamide (pH 7.2, 37°C, plasma enzyme assay); Callithrix sp. [Goeschke 2007]
- 0.000031 mM for 4-[4-[3-(2-chloro-3,6-difluorophenoxy)propyl]phenyl]-N-cyclopropyl-N-(2,3-dichlorobenzyl)-5,5-dimethyl-1,2,5,6-tetrahydropyridine-3-carboxamide (pH and temperature not specified in the publication); Homo sapiens [Remen 2009]
- 0.000034 mM for 8-[4-[3-(2-chloro-3,6-difluorophenoxy)propyl]phenyl]-N-cyclopropyl-N-(2,3-dichlorobenzyl)-5-azaspiro[2.5]oct-7-ene-7-carboxamide (pH and temperature not specified in the publication); Homo sapiens [Remen 2009]
- 0.000037 mM for (3R)-3-[(1S)-1-(3-cyanophenyl)-1-hydroxy-5-methoxypentyl]-N-[(2S)-1-cyclohexyl-3-(methylamino)propan-2-yl]piperidine-1-carboxamide (in 50 mM BES buffer, 150 mM NaCl, 0.25 mg/ml bovine serum albumin, pH 7.0, at 25°C); Homo sapiens [Tice 2009]
- 0.000038 mM for (3R)-N-[(2S)-1-amino-3-cyclohexylpropan-2-yl]-3-[(1S)-5-ethoxy-1-hydroxy-1-phenylpentyl]piperidine-1-carboxamide (in 50 mM BES buffer, 150 mM NaCl, 0.25 mg/ml bovine serum albumin, pH 7.0, at 25°C); Homo sapiens [Tice 2009]
- 0.000039 mM for (3R)-3-[(R)-(3-chloro-2-fluorophenyl)(3-methoxypropoxy)methyl]-N-[(2S)-1-cyclohexyl-3-(methylamino)propan-2-yl]piperidine-1-carboxamide (in 50 mM BES buffer, 150 mM NaCl, 0.25 mg/ml bovine serum albumin, pH 7.0, at 25°C); Homo sapiens [Tice 2009]
- 0.00004 mM for (2R,4S,5S,7S)-5-amino-7-[3-(2-amino-2-oxoethoxy)-4-methoxybenzyl]-N-butyl-4-hydroxy-2,8-dimethylnonanamide (pH 7.2, 37°C, plasma enzyme assay); Callithrix sp. [Goeschke 2007]
- 0.00004 mM for (3R)-N-[(2S)-1-cyclohexyl-3-(methylamino)propan-2-yl]-3-[(R)-(3-ethoxypropoxy)(phenyl)methyl]piperidine-1-carboxamide (in 50 mM BES buffer, 150 mM NaCl, 0.25 mg/ml bovine serum albumin, pH 7.0, at 25°C); Homo sapiens [Tice 2009]
- 0.000042 mM for (2R,4S,5S,7S)-5-amino-N-butyl-4-hydroxy-7-[4-methoxy-3-[2-(methylamino)-2-oxoethoxy]benzyl]-2,8-dimethylnonanamide (pH 7.2, 37°C, purified enzyme); Homo sapiens [Goeschke 2007]
- 0.000042 mM for (2R,4S,5S,7S)-5-amino-N-butyl-4-hydroxy-7-[4-methoxy-3-[2-(methylamino)-2-oxoethoxy]benzyl]-2-methylnonanamide (pH and temperature not specified in the publication); Homo sapiens [Politi 2009]
- 0.000046 mM for (3R)-3-[(1S)-1-(3-chlorophenyl)-1-hydroxy-5-methoxypentyl]-N-[(2S)-1-cyclohexyl-3-[(2,2,2-trifluoroethyl)amino]propan-2-yl]piperidine-1-carboxamide (in 50 mM BES buffer, 150 mM NaCl, 0.25 mg/ml bovine serum albumin, pH 7.0, at 25°C); Homo sapiens [Tice 2009]
- 0.000049 mM for (2R,4S,5S,7S)-5-amino-4-hydroxy-7-[4-methoxy-3-(3-methoxypropoxy)benzyl]-N-[2-(4-methoxypiperidin-1-yl)ethyl]-2,8-dimethylnonanamide (pH 7.2, 37°C, plasma enzyme assay); Callithrix sp. [Goeschke 2007]
- 0.00005 mM for (2R,4S,5S,7S)-5-amino-N-butyl-4-hydroxy-7-[4-methoxy-3-[(methylsulfonyl)methoxy]benzyl]-2,8-dimethylnonanamide (pH 7.2, 37°C, purified enzyme); Homo sapiens [Goeschke 2007]
- 0.00005 mM for methyl [5-[(2S,4S,5S,7R)-4-amino-8-(butylamino)-2-ethyl-5-hydroxy-7-methyl-8-oxooctyl]-2-methoxyphenoxy]methanesulfinate (pH and temperature not specified in the publication); Homo sapiens [Politi 2009]
- 0.000052 mM for (2R,4S,5S,7S)-5-amino-4-hydroxy-N-[2-(4-hydroxypiperidin-1-yl)ethyl]-7-[4-methoxy-3-(3-methoxypropoxy)benzyl]-2,8-dimethylnonanamide (pH 7.2, 37°C, plasma enzyme assay); Callithrix sp. [Goeschke 2007]
- 0.000053 mM for (2R,4S,5S,7S)-5-amino-N-[2-(dimethylamino)ethyl]-4-hydroxy-7-[4-methoxy-3-(3-methoxypropoxy)benzyl]-2,8-dimethylnonanamide (pH 7.2, 37°C, plasma enzyme assay); Callithrix sp. [Goeschke 2007]
- 0.000055 mM for (3R)-N-[(2S)-1-amino-3-cyclohexylpropan-2-yl]-3-[(R)-(3-ethoxypropoxy)(phenyl)methyl]piperidine-1-carboxamide (in 50 mM BES buffer, 150 mM NaCl, 0.25 mg/ml bovine serum albumin, pH 7.0, at 25°C); Homo sapiens [Tice 2009]
- 0.000058 mM for (3R)-N-[(2S)-1-cyclohexyl-3-(methylamino)propan-2-yl]-3-[(R)-(3-fluorophenyl)(3-methoxypropoxy)methyl]piperidine-1-carboxamide (in 50 mM BES buffer, 150 mM NaCl, 0.25 mg/ml bovine serum albumin, pH 7.0, at 25°C); Homo sapiens [Tice 2009]
- 0.000058 mM for 6-ethyl-5-[1-(3-methoxypropyl)-2-phenyl-1,2,3,4-tetrahydroquinolin-7-yl]pyrimidine-2,4-diamine; Homo sapiens [Sarver 2007]
- 0.000064 mM for (1S)-7-[4-[3-(2-chloro-3,6-difluorophenoxy)propyl]phenyl]-N-cyclopropyl-N-(3-methoxy-2-methylbenzyl)-3-thia-9-azabicyclo[3.3.1]non-6-ene-6-carboxamide 3-oxide (pH and temperature not specified in the publication); Homo sapiens [Remen 2009]
- 0.000069 mM for (3R)-N-[(2S)-1-cyclohexyl-3-(methylamino)propan-2-yl]-3-[(1S)-1-hydroxy-5-methoxy-1-[3-(trifluoromethoxy)phenyl]pentyl]piperidine-1-carboxamide (in 50 mM BES buffer, 150 mM NaCl, 0.25 mg/ml bovine serum albumin, pH 7.0, at 25°C); Homo sapiens [Tice 2009]
- 0.00007 mM for (2R,4S,5S,7S)-5-amino-N-butyl-4-hydroxy-7-[4-methoxy-3-(4-methoxybutoxy)benzyl]-2,8-dimethylnonanamide (pH 7.2, 37°C, plasma enzyme assay); Callithrix sp. [Goeschke 2007]
- 0.00009 mM for (2R,4S,5S,7S)-5-amino-N-butyl-4-hydroxy-7-[4-methoxy-3-[2-(methylamino)-2-oxoethoxy]benzyl]-2,8-dimethylnonanamide (pH 7.2, 37°C, plasma enzyme assay); Callithrix sp. [Goeschke 2007]
- 0.000092 mM for (2R,4S,5S,7S)-5-amino-7-[3-(2-amino-2-oxoethoxy)-4-methoxybenzyl]-N-butyl-4-hydroxy-2,8-dimethylnonanamide (pH 7.2, 37°C, purified enzyme); Homo sapiens [Goeschke 2007]
- 0.000092 mM for (2R,4S,5S,7S)-5-amino-7-[3-(2-amino-2-oxoethoxy)-4-methoxybenzyl]-N-butyl-4-hydroxy-2-methylnonanamide (pH and temperature not specified in the publication); Homo sapiens [Politi 2009]
- 0.000095 mM for 6-(2,4-diamino-6-ethylpyrimidin-5-yl)-2-(3,5-difluorophenyl)-4-(3-methoxypropyl)-2H-1,4-benzoxazin-3(4H)-one; Homo sapiens [Sarver 2007]
- 0.0001 mM for methyl [2-(5-[[(2S,3S,5R)-2-amino-6-(butylamino)-3-hydroxy-5-methyl-6-oxohexyl](propan-2-yl)carbamoyl]-2-methoxyphenyl)ethyl]carbamate (at pH 7.4, temperature not specified in the publication); Homo sapiens [Yamaguchi 2009]
- 0.000125 mM for (3R)-N-[(2S)-1-cyclohexyl-3-(methylamino)propan-2-yl]-3-[(R)-(2,3-dichlorophenyl)(3-ethoxypropoxy)methyl]piperidine-1-carboxamide (in 50 mM BES buffer, 150 mM NaCl, 0.25 mg/ml bovine serum albumin, pH 7.0, at 25°C); Homo sapiens [Tice 2009]
- 0.000132 mM for (2R)-6-(2,4-diamino-6-ethylpyrimidin-5-yl)-4-(3-methoxypropyl)-2-methyl-2H-1,4-benzoxazin-3(4H)-one; Homo sapiens [Sarver 2007]
- 0.00014 mM for (2R,4S,5S,7S)-5-amino-N-butyl-4-hydroxy-7-[4-methoxy-3-[2-(2-methoxyethoxy)ethoxy]benzyl]-2,8-dimethylnonanamide (pH 7.2, 37°C, plasma enzyme assay); Callithrix sp. [Goeschke 2007]
- 0.00017 mM for 4-[4-[3-(2-chloro-3,6-difluorophenoxy)propyl]phenyl]-N-cyclopropyl-N-(3-methoxy-2-methylbenzyl)-5,5-dimethyl-1,2,5,6-tetrahydropyridine-3-carboxamide (pH and temperature not specified in the publication); Homo sapiens [Remen 2009]
- 0.000173 mM for 6-ethyl-5-[9-(3-methoxypropyl)-9H-carbazol-2-yl]pyrimidine-2,4-diamine; Homo sapiens [Sarver 2007]
- 0.00019 mM for methyl [5-[(2S,4S,5S,7R)-4-amino-8-(butylamino)-5-hydroxy-7-methyl-2-(1-methylethyl)-8-oxooctyl]-2-methoxyphenoxy]acetate (pH 7.2, 37°C, plasma enzyme assay); Callithrix sp. [Goeschke 2007]
- 0.00019 mM for N-cyclopropyl-7-[4-[3-(2,6-dichloro-4-methylphenoxy)propyl]phenyl]-N-(2,3-dimethylbenzyl)-3,9-diazabicyclo[3.3.1]non-6-ene-6-carboxamide (in buffer); Homo sapiens [Bezencon 2009]
- 0.00021 mM for 3-amino-2-[4-[3-(2-chloro-3,6-difluorophenoxy)propyl]benzyl]-N-cyclopropyl-N-(2,3-dichlorobenzyl)-2-methylpropanamide (at pH 7.4 and 37°C); Homo sapiens [Chen 2010]
- 0.00021 mM for 8-[4-[3-(2-chloro-3,6-difluorophenoxy)propyl]phenyl]-N-cyclopropyl-N-(3-methoxy-2-methylbenzyl)-5-azaspiro[2.5]oct-7-ene-7-carboxamide (pH and temperature not specified in the publication); Homo sapiens [Remen 2009]
- 0.000222 mM for N-[2-[6-(2,4-diamino-6-ethylpyrimidin-5-yl)-2,2-dimethyl-3-oxo-2,3-dihydro-4H-1,4-benzoxazin-4-yl]ethyl]acetamide; Homo sapiens [Sarver 2007]
- 0.00026 mM for 3-(benzylamino)-2-[4-[3-(2-chloro-3,6-difluorophenoxy)propyl]benzyl]-N-cyclopropyl-N-(2,3-dichlorobenzyl)propanamide (at pH 7.4 and 37°C); Homo sapiens [Chen 2010]
- 0.0003 mM for (2R,4S,5S)-5-amino-N-butyl-4-hydroxy-6-[[[4-methoxy-3-(3-methoxypropoxy)phenyl]sulfonyl](propan-2-yl)amino]-2-methylhexanamide (at pH 7.4, temperature not specified in the publication); Homo sapiens [Yamaguchi 2009]
- 0.000308 mM for (3R)-N-[(2S)-1-amino-3-cyclohexylpropan-2-yl]-3-[(R)-(3-methoxypropoxy)(phenyl)methyl]piperidine-1-carboxamide (in 50 mM BES buffer, 150 mM NaCl, 0.25 mg/ml bovine serum albumin, pH 7.0, at 25°C); Homo sapiens [Tice 2009]
- 0.00033 mM for 4-[4-[3-(2-chloro-3,6-difluorophenoxy)propyl]phenyl]-N-cyclopropyl-5,5-difluoro-N-(3-methoxy-2-methylbenzyl)-1,2,5,6-tetrahydropyridine-3-carboxamide (pH and temperature not specified in the publication); Homo sapiens [Remen 2009]
- 0.000336 mM for 4-amino-N-[2-[2-([2-amino-6-ethyl-5-[4-(3-methoxypropyl)-2,2-dimethyl-3-oxo-3,4-dihydro-2H-1,4-benzoxazin-6-yl]pyrimidin-4-yl]amino)ethyl]phenyl]-3-methoxybenzamide; Homo sapiens [Sarver 2007]
- 0.00036 mM for 7-[4-[3-(2-chloro-3,6-difluorophenoxy)propyl]phenyl]-N-cyclopropyl-N-(2,3-dichlorobenzyl)-3,9-diazabicyclo[3.3.1]non-6-ene-6-carboxamide (in buffer); Homo sapiens [Bezencon 2009]
- 0.00056 mM for 3-(5-amino-5-oxopentanoyl)-7-[4-[3-(2-bromo-5-fluorophenoxy)propyl]phenyl]-N-(2-chlorobenzyl)-N-cyclopropyl-3,9-diazabicyclo[3.3.1]non-6-ene-6-carboxamide (in buffer); Homo sapiens [Bezencon 2009]
- 0.000609 mM for (3R)-N-[(2S)-1-cyclohexyl-3-(methylamino)propan-2-yl]-3-[(R)-(2,3-dichlorophenyl)(3-methoxypropoxy)methyl]piperidine-1-carboxamide (in 50 mM BES buffer, 150 mM NaCl, 0.25 mg/ml bovine serum albumin, pH 7.0, at 25°C); Homo sapiens [Tice 2009]
- 0.00065 mM for 5-amino-3-[4-[3-(2-chloro-3,6-difluorophenoxy)propyl]phenyl]-N-cyclopropyl-N-(2,3-dichlorobenzyl)pentanamide (at pH 7.4 and 37°C); Homo sapiens [Chen 2010]
- 0.000691 mM for 6-ethyl-5-[1-(3-methoxypropyl)-1,2,3,4-tetrahydroquinolin-7-yl]pyrimidine-2,4-diamine; Homo sapiens [Sarver 2007]
- 0.000764 mM for (3R)-3-[(R)-(3-chlorophenyl)(3-hydroxypropoxy)methyl]-N-[(2S)-1-cyclohexyl-3-(methylamino)propan-2-yl]piperidine-1-carboxamide (in 50 mM BES buffer, 150 mM NaCl, 0.25 mg/ml bovine serum albumin, pH 7.0, at 25°C); Homo sapiens [Tice 2009]
- 0.0008 mM for 4-[4-[3-(2-chloro-3,6-difluorophenoxy)propyl]phenyl]-N-cyclopropyl-N-(2,3-dichlorobenzyl)-5,5-difluoro-1,2,5,6-tetrahydropyridine-3-carboxamide (pH and temperature not specified in the publication); Homo sapiens [Remen 2009]
- 0.0008 mM for pepstatin A; Canis lupus familiaris [Bukhtiyarov 2007]
- 0.00656 mM for 5-[4-[(3,5-difluorobenzyl)amino]phenyl]-6-ethylpyrimidine-2,4-diamine; Homo sapiens [Sarver 2007]
- 0.0194 mM for 2'-O-beta-D-glucopyranosyl momordin Ic (in 50 mM sodium phosphate, pH 6.5, 0.1 M NaCl, 0.02% (v/v) Tween 20, at 37°C); Homo sapiens [Takahashi 2010]
- 0.0259 mM for momordin Ic (in 50 mM sodium phosphate, pH 6.5, 0.1 M NaCl, 0.02% (v/v) Tween 20, at 37°C); Homo sapiens [Takahashi 2010]
- 0.0303 mM for soyasaponin II (in 50 mM sodium phosphate, pH 6.5, 0.1 M NaCl, 0.02% (v/v) Tween 20, at 37°C); Homo sapiens [Takahashi 2010]
- 0.0336 mM for soyasaponin I (in 50 mM sodium phosphate, pH 6.5, 0.1 M NaCl, 0.02% (v/v) Tween 20, at 37°C); Homo sapiens [Takahashi 2010]
- 0.0384 mM for 2'-O-beta-D-glucopyranosyl momordin IIc (in 50 mM sodium phosphate, pH 6.5, 0.1 M NaCl, 0.02% (v/v) Tween 20, at 37°C); Homo sapiens [Takahashi 2010]
- 0.0422 mM for monoglucuronyl glycyrrhetic acid (in 50 mM sodium phosphate, pH 6.5, 0.1 M NaCl, 0.02% (v/v) Tween 20, at 37°C); Homo sapiens [Takahashi 2010]
- 0.044 mM for tetradecanoyl acetal sodium sulfite (complex formation with the enzyme, mixed inhibition type, IC50: 0.044 mM); Homo sapiens [Yuan 2006]
- 0.0468 mM for momordin IIc (in 50 mM sodium phosphate, pH 6.5, 0.1 M NaCl, 0.02% (v/v) Tween 20, at 37°C); Homo sapiens [Takahashi 2010]
- 0.0571 mM for glycyrrhizin (in 50 mM sodium phosphate, pH 6.5, 0.1 M NaCl, 0.02% (v/v) Tween 20, at 37°C); Homo sapiens [Takahashi 2010]
- 0.0774 mM for chikusetsusaponin IV (in 50 mM sodium phosphate, pH 6.5, 0.1 M NaCl, 0.02% (v/v) Tween 20, at 37°C); Homo sapiens [Takahashi 2010]
- 0.09533 mM for Pro-Arg-Tyr (at pH 8.0 and 37°C); Homo sapiens [Fu 2017]
- 0.1 mM for (2R,4S,5S)-5-amino-N-butyl-4-hydroxy-6-[[(4-methoxyphenyl)sulfonyl](propan-2-yl)amino]-2-methylhexanamide (IC50 above 0.1 mM, at pH 7.4, temperature not specified in the publication); Homo sapiens [Yamaguchi 2009]
- 0.11234 mM for Trp-Gly (at pH 8.0 and 37°C); Homo sapiens [Fu 2017]
- 0.195 mM for dodecanoyl acetal sodium sulfite (IC50: 0.195 mM); Homo sapiens [Yuan 2006]
- 0.273 mM for decanoyl acetal sodium sulfite (IC50: 0.273 mM); Homo sapiens [Yuan 2006]
- 2.3 mM for L-Ile-L-Trp (recombinant enzyme, in 50 mM Tris-HCl buffer containing 100 mM NaCl (pH 8.0), at 37°C); Homo sapiens [Udenigwe 2011]
- for aliskiren (estimated concentration of aliskiren necessary for producing 50% inhibition of plasma renin activity is 0.66 ng/ml); Homo sapiens [Hong 2008]
- for chitooligosaccharide (chitololigosaccharides from 90% deacetylated chitosan and with molecular weight of 1000-5000 Da exhibit an IC50 value of 0.51 mg/ml. Chitooligosaccharides from 90% deacetylated chitosan and with molecular weight below 1000 Da show an IC50 value of 0.59 mg/ml); Homo sapiens [Park 2008]
- for soyasaponin I (IC50 value 30 microg/ml at pH 6.5, 37°C); Homo sapiens [Takahashi 2008]

KM:
- binding affinities of recombinant prorenin and renin to the recombinant renin/prorenin receptor, kinetics, overview; Rattus norvegicus [Nabi 2006]
- kinetics of plasma renin, overview; Mus musculus [Elased 2005]
- 0.000071 mM for recombinant ovine angiotensinogen from Escherichia coli (at pH 7.2 and 37°C); Homo sapiens [Yamashita 2016]
- 0.000072 mM for recombinant ovine angiotensinogen from CHO cells (at pH 7.2 and 37°C); Homo sapiens [Yamashita 2016]
- 0.00029 mM for angiotensinogen (porcine substrate, activated enzyme); Homo sapiens [Ito 1979]
- 0.00031 mM for angiotensinogen (porcine substrate, non-activated enzyme); Homo sapiens [Ito 1979]
- 0.00076 mM for angiotensinogen (at pH 7.4 and 37°C); Homo sapiens [Yan 2019]
- 0.00077 mM for angiotensinogen; Homo sapiens [Egan 1988]
- 0.00154 mM for angiotensinogen (human substrate and enzyme); Homo sapiens [Slater 1981a, Slater 1981b]
- 0.00204 mM for angiotensinogen; Homo sapiens [Pilote 1995]
- 0.0033 mM for angiotensinogen (recombinant, immobilized renin and prorenin); Rattus norvegicus [Nabi 2006]
- 0.0035 mM for angiotensinogen; Rattus norvegicus [Yamauchi 1992]
- 0.0036 mM for 4-(4-dimethylaminophenylazo)benzoic acid-IHPFHLVIHT-5-[(e-amino-ethyl)amino]naphthalene-1-sulfonic acid; Homo sapiens [Holzman 1991]
- 0.0064 mM for Arg-Glu(5-[(2-aminoethyl)amino]-naphthalene-1-sulfonic acid)-Ile-His-Pro-Phe-His-Leu-Val-Ile-His-Thr-Lys(4-(4-dimethylaminophenylazo)-benzoic acid)-Arg (pH 8.0, 37°C); Homo sapiens [Yuan 2006]
- 0.017-0.105 mM for angiotensinogen (depending on form of enzyme); Mus musculus [Poe 1984]
- 0.01937 mM for Arg-Glu(EDANS)-Ile-His-Pro-Phe-His-Leu-Val-Ile-His-Thr-Lys(DABCYL)-Arg (at pH 8.0 and 37°C); Homo sapiens [Fu 2017]
- 0.03-0.041 mM for benzyloxycarbonyl-Pro-Phe-His-Leu-Leu-Val-Tyr-Ser-2-naphthylamide (depending on isoenzyme); Rattus norvegicus, Sus scrofa [Matoba 1978, Inagami 1977]
- 0.12 mM for acetyl-Asp-Arg-Val-Tyr-Ile-His-Pro-Phe-His-Leu-Leu-Val-Tyr-Ser; Canis lupus familiaris [Bukhtiyarov 2007]
- for aliskiren (estimated Km1 value is 0.516 ng/ml, Km2 value is 135 ng/ml); Homo sapiens [Hong 2008]

kcat:
- 0.00717 s-1 for angiotensinogen (isoenzyme R-III); Rattus norvegicus [Matoba 1978]
- 0.00817 s-1 for angiotensinogen (isoenzyme R-II); Rattus norvegicus [Matoba 1978]
- 0.00867 s-1 for angiotensinogen (isoenzyme R-I); Rattus norvegicus [Matoba 1978]
- 0.2 s-1 for angiotensinogen (at pH 7.4 and 37°C); Homo sapiens [Yan 2019]
- 0.46 s-1 for recombinant ovine angiotensinogen from CHO cells (at pH 7.2 and 37°C); Homo sapiens [Yamashita 2016]
- 0.59 s-1 for recombinant ovine angiotensinogen from Escherichia coli (at pH 7.2 and 37°C); Homo sapiens [Yamashita 2016]
- 1.35 s-1 for angiotensinogen (pH 6.0, 37°C, maleate buffer); Homo sapiens [Egan 1988]
- 1.5 s-1 for angiotensinogen; Bos taurus [Hirose 1982]

kcat/KM:
- 250 mM-1 s-1 for angiotensinogen (at pH 7.4 and 37°C); Homo sapiens [Yan 2019]
- 6400 mM-1 s-1 for recombinant ovine angiotensinogen from CHO cells (at pH 7.2 and 37°C); Homo sapiens [Yamashita 2016]
- 8300 mM-1 s-1 for recombinant ovine angiotensinogen from Escherichia coli (at pH 7.2 and 37°C); Homo sapiens [Yamashita 2016]

References:
[Egan 1988] Egan, D.A.; Grzegorczyk, V.; Tricarico, K.A.; Rueter, A.; Hollemann, W.H.; Marcotte, P.A. Human placental chorionic renin: Production, purification and characterization (1988), Biochim. Biophys. Acta, 965, 68-75.
[Poe 1984] Poe, M.; Bergstrom, A.R.; Wu, J.K.; Bennett, C.D.; Rodkey, J.A.; Hoogsteen, K. Mouse submaxillary gland renin (1984), J. Biol. Chem., 259, 8358-8362.
[Hirose 1982] Hirose, S.; Ohsawa, T.; Inagami, T.; Murakami, K. Brain renin from bovine anterior pituitary (1982), J. Biol. Chem., 257, 6316-6321.
[Slater 1981a] Slater, E.E. Renin (1981), Methods Enzymol., 80, 427-442.
[Slater 1981b] Slater, E.E.; Strout, H.V. Pure human renin (1981), J. Biol. Chem., 256, 8164-8171.
[Ito 1979] Ito, T.; Devaux, C.; Gautray, J.P.; Menard, J.; Corvol, P. Physicochemical properties of non-activated and activated renin from human amniotic fluid (1979), Biochim. Biophys. Acta, 569, 202-210.
[Matoba 1978] Matoba, T.; Murakami, K.; Inagami, T. Rat renin: Purification and characterization (1978), Biochim. Biophys. Acta, 526, 560-571.
[Yamauchi 1992] Yamauchi, T.; Suzuki, F.; Takahashi, A.; Tsutsumi, I.; Hori, H.; Watanabe, T.; Ishizuka, Y.; Nakamura, Y.; Muakami, K. Expression of rat renin in mammalian cells and its purification (1992), Clin. Exp. Hypertens. A, 14, 377-392.
[Inagami 1977] Inagami, T.; Murakami, K. Pure renin (1977), J. Biol. Chem., 252, 2978-2983.
[Pilote 1995] Pilote, L.; McKercher, G.; Thibeault, D.; Lamarre, D. Enzymatic characterization of purified recombinant human renin (1995), Biochem. Cell Biol., 73, 163-170.
[Holzman 1991] Holzman, T.F.; Chung, C.C.; Edalji, R.; Egan, D.A.; Martin, M.; Gubbins, E.J.; Krafft, G.A.; Wang, G.T.; Thomas, A.M.; Rosenberg, S.H.; Hutchins, C. Characterization of recombinant human renin: Kinetics, pH-stability, and peptidomimetic inhibitor binding (1991), J. Protein Chem., 10, 553-563.
[Yuan 2006] Yuan, L.; Wu, J.; Aluko, R.E.; Ye, X. Kinetics of renin inhibition by sodium houttuyfonate analogs (2006), Biosci. Biotechnol. Biochem., 70, 2275-2280.
[Elased 2005] Elased, K.M.; Cool, D.R.; Morris, M. Novel mass spectrometric methods for evaluation of plasma angiotensin converting enzyme 1 and renin activity (2005), Hypertension, 46, 953-959.
[Nabi 2006] Nabi, A.H.; Kageshima, A.; Uddin, M.N.; Nakagawa, T.; Park, E.Y.; Suzuki, F. Binding properties of rat prorenin and renin to the recombinant rat renin/prorenin receptor prepared by a baculovirus expression system (2006), Int. J. Mol. Med., 18, 483-488.
[Sarver 2007] Sarver, R.W.; Peevers, J.; Cody, W.L.; Ciske, F.L.; Dyer, J.; Emerson, S.D.; Hagadorn, J.C.; Holsworth, D.D.; Jalaie, M.; Kaufman, M.; Mastronardi, M.; McConnell, P.; Powell, N.A.; Quin, J.; Van Huis, C.A.; Zhang, E.; Mochalkin, I. Binding thermodynamics of substituted diaminopyrimidine renin inhibitors (2007), Anal. Biochem., 360, 30-40.
[Bukhtiyarov 2007] Bukhtiyarov, Y.; Zecher, M.; Panemangalore, R.; Wu, Z.; Bruno, J.G.; Yuan, J.; Xu, Z.; Dillard, L.W.; McGeehan, G.M.; Harrison, R.K.; Scott, B.B. Cloning, characterization and site-directed mutagenesis of canine renin (2007), J. Biochem., 142, 671-680.
[Goeschke 2007] Goeschke, R.; Stutz, S.; Rasetti, V.; Cohen, N.C.; Rahuel, J.; Rigollier, P.; Baum, H.P.; Forgiarini, P.; Schnell, C.R.; Wagner, T.; Gruetter, M.G.; Fuhrer, W.; Schilling, W.; Cumin, F.; Wood, J.M.; Maibaum, J. Novel 2,7-dialkyl-substituted 5(S)-amino-4(S)-hydroxy-8-phenyl-octanecarboxamide transition state peptidomimetics are potent and orally active inhibitors of human renin (2007), J. Med. Chem., 50, 4818-4831.
[Staessen 2006] Staessen, J.A.; Li, Y.; Richart, T. Oral renin inhibitors (2006), Lancet, 368, 1449-1456.
[Park 2008] Park, P.J.; Ahn, C.B.; Jeon, Y.J.; Je, J.Y. Renin inhibition activity by chitooligosaccharides (2008), Bioorg. Med. Chem. Lett., 18, 2471-2474.
[Takahashi 2008] Takahashi, S.; Hori, K.; Shinbo, M.; Hiwatashi, K.; Gotoh, T.; Yamada, S. Isolation of human renin inhibitor from soybean: soyasaponin I is the novel human renin inhibitor in soybean (2008), Biosci. Biotechnol. Biochem., 72, 3232-3236.
[Hong 2008] Hong, Y.; Dingemanse, J.; Mager, D.E. Pharmacokinetic/pharmacodynamic modeling of renin biomarkers in subjects treated with the renin inhibitor aliskiren (2008), Clin. Pharmacol. Ther., 84, 136-143.
[Bezencon 2009] Bezencon, O.; Bur, D.; Weller, T.; Richard-Bildstein, S.; Remen, L.; Sifferlen, T.; Corminboeuf, O.; Grisostomi, C.; Boss, C.; Prade, L.; Delahaye, S.; Treiber, A.; Strickner, P.; Binkert, C.; Hess, P.; Steiner, B.; Fischli, W. Design and preparation of potent, nonpeptidic, bioavailable renin inhibitors (dagger) (2009), J. Med. Chem., 52, 3689-3702.
[Takahashi 2010] Takahashi, S.; Hori, K.; Hokari, M.; Gotoh, T.; Sugiyama, T. Inhibition of human renin activity by saponins (2010), Biomed. Res., 31, 155-159.
[Tice 2009] Tice, C.M.; Xu, Z.; Yuan, J.; Simpson, R.D.; Cacatian, S.T.; Flaherty, P.T.; Zhao, W.; Guo, J.; Ishchenko, A.; Singh, S.B.; Wu, Z.; Scott, B.B.; Bukhtiyarov, Y.; Berbaum, J.; Mason, J.; Panemangalore, R.; Cappiello, M.G.; Mueller, D.; Harrison, R.K.; McGeehan, G.M.; Dillard, L.W.; Baldwin, J.J.; Claremon, D.A. Design and optimization of renin inhibitors: Orally bioavailable alkyl amines (2009), Bioorg. Med. Chem. Lett., 19, 3541-3545.
[Yamaguchi 2009] Yamaguchi, Y.; Menear, K.; Cohen, N.C.; Mah, R.; Cumin, F.; Schnell, C.; Wood, J.M.; Maibaum, J. The P1N-isopropyl motif bearing hydroxyethylene dipeptide isostere analogues of aliskiren are in vitro potent inhibitors of the human aspartyl protease renin (2009), Bioorg. Med. Chem. Lett., 19, 4863-4867.
[Remen 2009] Remen, L.; Bezencon, O.; Richard-Bildstein, S.; Bur, D.; Prade, L.; Corminboeuf, O.; Boss, C.; Grisostomi, C.; Sifferlen, T.; Strickner, P.; Hess, P.; Delahaye, S.; Treiber, A.; Weller, T.; Binkert, C.; Steiner, B.; Fischli, W. New classes of potent and bioavailable human renin inhibitors (2009), Bioorg. Med. Chem. Lett., 19, 6762-6765.
[Chen 2010] Chen, A.; Bayly, C.; Bezencon, O.; Richard-Bildstein, S.; Dube, D.; Dube, L.; Gagne, S.; Gallant, M.; Gaudreault, M.; Grimm, E.; Houle, R.; Lacombe, P.; Laliberte, S.; Levesque, J.F.; Liu, S.; MacDonald, D.; Mackay, B.; Martin, D.; McKay, D.; Powell, D.; Remen, L.; Soisson, S.; Toulmond, S. Design and optimization of a substituted amino propanamide series of renin inhibitors for the treatment of hypertension (2010), Bioorg. Med. Chem. Lett., 20, 2204-2209.
[Politi 2009] Politi, A.; Durdagi, S.; Moutevelis-Minakakis, P.; Kokotos, G.; Papadopoulos, M.G.; Mavromoustakos, T. Application of 3D QSAR CoMFA/CoMSIA and in silico docking studies on novel renin inhibitors against cardiovascular diseases (2009), Eur. J. Med. Chem., 44, 3703-3711.
[Udenigwe 2011] Udenigwe, C.; Li, H.; Aluko, R. Quantitative structure-activity relationship modeling of renin-inhibiting dipeptides (2011), Amino Acids, 2011, 1-8.
[Yamashita 2016] Yamashita, S.; Shibata, N.; Boku-Ikeda, A.; Abe, E.; Inayama, A.; Yamaguchi, T.; Higuma, A.; Inagaki, K.; Tsuyuzaki, T.; Iwamoto, S.; Ohno, S.; Yokogawa, T.; Nishikawa, K.; Biswas, K.B.; Nabi, A.H.; Nakagawa, T.; Suzuki, F.; Ebihara, A. Escherichia coli-based production of recombinant ovine angiotensinogen and its characterization as a renin substrate (2016), BMC Biotechnol., 16, 33 .
[Fu 2017] Fu, Y.; Alashi, A.M.; Young, J.F.; Therkildsen, M.; Aluko, R.E. Enzyme inhibition kinetics and molecular interactions of patatin peptides with angiotensin I-converting enzyme and renin (2017), Int. J. Biol. Macromol., 101, 207-213 .
[Yan 2019] Yan, Y.; Zhou, A.; Carrell, R.W.; Read, R.J. Structural basis for the specificity of renin-mediated angiotensinogen cleavage (2019), J. Biol. Chem., 294, 2353-2364 .